Automatic matches of the figure's words to Homo sapiens gene names (unchecked): HSD3B1, C9, STS, NR4A3

Caption: Adrenal-derived C19 steroids act as precursors for the production of more potent androgens in peripheral tissues, including hair follicles, genital skin and prostate. The classical pathway for bioactive androgen synthesis, as well as a proposed alternative pathway using 11β-hydroxyandrostenedione (11OHA) is shown. Abbreviations: A4, androstenedione; T, testosterone; DHT, dihydrotestosterone; 11OHT, 11β-hydroxytestosterone;11OHDHT, 11β-hydroxyDHT; STS, sulfatase; HSD3B, 3β-hydroxysteroid dehydrogenases; HSD17, 17β-hydroxysteroid dehydrogenases; SRD5A, 5α-reductase type A.
Paper: Adrenal androgens and androgen precursors: definition, synthesis, regulation and physiologic actions. Adina Turcu, et al. Compr Physiol. ;4(4):1369-1381. PMC4437668, Fig. 3
Pathway figure: Adrenal-derived C19 steroids act as precursors for the production of more potent androgens in peripheral tissues, including hair follicles, genital skin and prostate
